# low-density lipoprotein receptor-related protein 4
KEGG ortholog K20051
Symbol: LRP4, MEGF7

[Diseases]
- Sclerosteosis (H00486)
- Congenital myasthenic syndrome (H00770)
- Cenani-Lenz syndactyly syndrome (H00853)

[Functional classification]
- KEGG Orthology (KO) > Brite Hierarchies > Protein families: genetic information processing > Membrane trafficking
- Membrane trafficking > Endocytosis > Clathrin-mediated endocytosis > Low-density lipoprotein receptor (LDLR) family proteins

[Genes in model organisms]
- Homo sapiens (human): LRP4
- Mus musculus (house mouse): Lrp4
- Drosophila melanogaster (fruit fly): Lrp4
- Rattus norvegicus (rat): Lrp4
- Danio rerio (zebrafish): lrp4

[References]
- Leupin O et al. Bone overgrowth-associated mutations in the LRP4 gene impair sclerostin facilitator function. J Biol Chem 286:19489-500 (2011) doi:10.1074/jbc.M110.190330
